Pathway: glycolysis
Organism: Streptomyces griseus subsp. griseus (strain JCM 4626 / CBS 651.72 / NBRC 13350 / KCC S-0626 / ISP 5235)

Class: Carbohydrate degradation

Sub-pathway: D-glyceraldehyde 3-phosphate and glycerone phosphate from D-glucose
Step 2 of 4: Glucose-6-phosphate isomerase, gene pgi (SGR_5578), UniProt B1W0Z7, EC 5.3.1.9
  alpha-D-glucose 6-phosphate = beta-D-fructose 6-phosphate [RHEA:11816]
  Location: Cytoplasm
  Evidence for the pathway: by sequence model

Sub-pathway: pyruvate from D-glyceraldehyde 3-phosphate
Step 2 of 5: Phosphoglycerate kinase, gene pgk (SGR_5574), UniProt B1W0Z3, EC 2.7.2.3
  (2R)-3-phosphoglycerate + ATP = (2R)-3-phospho-glyceroyl phosphate + ADP [RHEA:14801]
  Location: Cytoplasm
  Evidence for the pathway: by sequence model
Step 3 of 5: 2,3-bisphosphoglycerate-dependent phosphoglycerate mutase, gene gpmA (SGR_4005), UniProt B1VS80, EC 5.4.2.11
  (2R)-2-phosphoglycerate = (2R)-3-phosphoglycerate [RHEA:15901]
  Evidence for the pathway: by sequence model
